Caption: The ERK signaling cascade(A) begins with pathway stimulation by ligands, resulting in the activation of receptor tyrosine kinases (RTKs) that lead to Ras activation. Ras activates Raf, which begins a phosphorylation/activation cascade leading to ERK activation. ERK phosphorylates numerous substrates in the cytoplasm and nucleus that play a role in cell fate, such as RSK and the AP-1 and ETS families of transcription factors. (B) The ERK pathway has many intrinsic mechanisms of negative feedback regulation.,,, ERK can exert negative feedback at each level of the pathway via phosphoregulation. ERK can also drive transcription of negative pathway regulators such as DUSP5/6 and SPRY that can and inactivate members of the ERK pathway. ,,,,
Paper: Targeting ERK beyond the boundaries of the kinase active site in melanoma. Rachel M. Sammons, et al. Mol Carcinog. ;58(9):1551-1570. PMC7107758, Figure 1
Pathway figure: ERK phosphorylation cascade and feedback signaling
